Pathway figure: Antioxidants, Oxidative Damage and Oxygen Deprivation Stress: a Review
Paper: Antioxidants, Oxidative Damage and Oxygen Deprivation Stress: a Review. OLGA BLOKHINA, et al. Ann Bot. 2003 Jan 2;91(2):179-194. PMC4244988, F1

Caption: Fig. 1. Ascorbate‐glutathione cycle (Halliwell–Asada pathway). APX, ascorbate‐peroxidase; MDHAR, monodehydroascorbate reductase; DHAR, dehydroascorbate reductase; GR, glutathione reductase. According to May et al. (1998).
